EDVP
Type: complex
Organism: Homo sapiens
Identifier: SIGNOR-C530
Members: UBR5, DDB1, DCAF1

Curated causal relations that act on it:
- DYRK2 (Dual specificity tyrosine-phosphorylation-regulated kinase 2) up-regulates the activity of EDVP (complex) by binding.
  Evidence (PMID 19287380; Homo sapiens, HEK-293 cell): DYRK2 functions as an adaptor in the EDVP E3 ligase complex. These experiments suggest that DYRK2 functions as a molecular assembler required for the specific recruitment of EDD to DDB1-VPRBP, thus forming a novel EDVP E3 ligase complex.
- DCAF1 (DDB1- and CUL4-associated factor 1) is a component of EDVP (complex).
  Evidence (PMID 19287380; Homo sapiens, HEK-293 cell): We named this E3 ligase complex containing EDD, DDB1 and VPRBP proteins as EDVP complex to distinguish it from the previously identified Cul4-Roc1-DDB1-VPRBP E3 ligase complex.
- DDB1 (DNA damage-binding protein 1) is a component of EDVP (complex).
  Evidence (PMID 19287380; Homo sapiens, HEK-293 cell): We named this E3 ligase complex containing EDD, DDB1 and VPRBP proteins as EDVP complex to distinguish it from the previously identified Cul4-Roc1-DDB1-VPRBP E3 ligase complex.
- UBR5 (E3 ubiquitin-protein ligase UBR5) is a component of EDVP (complex).
  Evidence (PMID 19287380; Homo sapiens, HEK-293 cell): We named this E3 ligase complex containing EDD, DDB1 and VPRBP proteins as EDVP complex to distinguish it from the previously identified Cul4-Roc1-DDB1-VPRBP E3 ligase complex.